citreohybridonol biosynthetic gene cluster (FunBGCs FBGC00009)

Organism: Emericella variecolor NBRC 32302
Core enzymes: TC (Pyr4), PT (UbiA)

Genes, in cluster order
- adrJ' (BAW27596.1; 494 aa, -): acetyltransferase AdrJ'
- adrK' (BAW27597.1; 278 aa, -): methyltransferase AdrK'
- ctr-P450 (BAW27598.1; 518 aa, +): cytochrome P450 monooxygenase Ctr-P450
- adrE' (BAW27599.1; 291 aa, -): ketoreductase AdrE'
- adrF' (BAW27600.1; 258 aa, +): short-chain dehydrogenase/reductase AdrF'
- adrA' (BAW27601.1; 502 aa, +): cytochrome P450 monooxygenase AdrA'
- PO (BAW27602.1; 465 aa, -): peroxidase PO
- GO (BAW27603.1; 658 aa, -): galactose oxidase GO
- adrI' (BAW27604.1; 243 aa, +): terpene cyclase AdrI'
- adrH' (BAW27605.1; 473 aa, +): FAD-dependent monooxygenase AdrH'
- adrG' (BAW27606.1; 310 aa, +): UbiA-like prenyltransferase AdrG'

References: PMID 26731665, doi:10.1021/acs.orglett.5b03465